Hayer2005_AMPAR_traff_model0 (BioModels MODEL9086207764) (part 3 of 7)

Publication: PMID 16110334

70. CaMKII_slash_actCaMKII_minus_PSD_slash_CaMKII_sbo_2_sbc__2: CaMKII_slash_actCaMKII_minus_PSD_slash_CaMKII_sbo_2_sbc__slash_CaMKII_sbo_2_sbc__cplx [geometry_sbo_1_sbc_] => AMPAR_memb_slash_A831_star_845_star__B [geometry_sbo_1_sbc_] + CaMKII_slash_actCaMKII_minus_PSD [geometry_sbo_1_sbc_]
   rate = k3 * CaMKII_slash_actCaMKII_minus_PSD_slash_CaMKII_sbo_2_sbc__slash_CaMKII_sbo_2_sbc__cplx
   with k3 = 5e-18 litre second^-1
71. CaMKII_slash_actCaMKII_minus_PSD_slash_CaMKII_sbo_3_sbc__1: AMPAR_memb_slash_A_B [geometry_sbo_1_sbc_] + CaMKII_slash_actCaMKII_minus_PSD [geometry_sbo_1_sbc_] <=> CaMKII_slash_actCaMKII_minus_PSD_slash_CaMKII_sbo_3_sbc__slash_CaMKII_sbo_3_sbc__cplx [geometry_sbo_1_sbc_]
   rate = k1 * AMPAR_memb_slash_A_B * CaMKII_slash_actCaMKII_minus_PSD - k2 * CaMKII_slash_actCaMKII_minus_PSD_slash_CaMKII_sbo_3_sbc__slash_CaMKII_sbo_3_sbc__cplx
   with k1 = 2.77776e-19 litre^2 10^-6 mole^-1 second^-1, k2 = 2e-17 litre second^-1
72. CaMKII_slash_actCaMKII_minus_PSD_slash_CaMKII_sbo_3_sbc__2: CaMKII_slash_actCaMKII_minus_PSD_slash_CaMKII_sbo_3_sbc__slash_CaMKII_sbo_3_sbc__cplx [geometry_sbo_1_sbc_] => AMPAR_memb_slash_A831_star__B [geometry_sbo_1_sbc_] + CaMKII_slash_actCaMKII_minus_PSD [geometry_sbo_1_sbc_]
   rate = k3 * CaMKII_slash_actCaMKII_minus_PSD_slash_CaMKII_sbo_3_sbc__slash_CaMKII_sbo_3_sbc__cplx
   with k3 = 5e-18 litre second^-1
73. CaMKII_slash_actCaMKII_minus_PSD_slash_CaMKII_sbo_4_sbc__1: AMPAR_memb_slash_A845_star__B845_star_ [geometry_sbo_1_sbc_] + CaMKII_slash_actCaMKII_minus_PSD [geometry_sbo_1_sbc_] <=> CaMKII_slash_actCaMKII_minus_PSD_slash_CaMKII_sbo_4_sbc__slash_CaMKII_sbo_4_sbc__cplx [geometry_sbo_1_sbc_]
   rate = k1 * AMPAR_memb_slash_A845_star__B845_star_ * CaMKII_slash_actCaMKII_minus_PSD - k2 * CaMKII_slash_actCaMKII_minus_PSD_slash_CaMKII_sbo_4_sbc__slash_CaMKII_sbo_4_sbc__cplx
   with k1 = 2.77776e-19 litre^2 10^-6 mole^-1 second^-1, k2 = 2e-17 litre second^-1
74. CaMKII_slash_actCaMKII_minus_PSD_slash_CaMKII_sbo_4_sbc__2: CaMKII_slash_actCaMKII_minus_PSD_slash_CaMKII_sbo_4_sbc__slash_CaMKII_sbo_4_sbc__cplx [geometry_sbo_1_sbc_] => AMPAR_memb_slash_A845_star__B831_star_845_star_ [geometry_sbo_1_sbc_] + CaMKII_slash_actCaMKII_minus_PSD [geometry_sbo_1_sbc_]
   rate = k3 * CaMKII_slash_actCaMKII_minus_PSD_slash_CaMKII_sbo_4_sbc__slash_CaMKII_sbo_4_sbc__cplx
   with k3 = 5e-18 litre second^-1
75. CaMKII_slash_actCaMKII_minus_PSD_slash_CaMKII_sbo_5_sbc__1: AMPAR_memb_slash_A_B845_star_ [geometry_sbo_1_sbc_] + CaMKII_slash_actCaMKII_minus_PSD [geometry_sbo_1_sbc_] <=> CaMKII_slash_actCaMKII_minus_PSD_slash_CaMKII_sbo_5_sbc__slash_CaMKII_sbo_5_sbc__cplx [geometry_sbo_1_sbc_]
   rate = k1 * AMPAR_memb_slash_A_B845_star_ * CaMKII_slash_actCaMKII_minus_PSD - k2 * CaMKII_slash_actCaMKII_minus_PSD_slash_CaMKII_sbo_5_sbc__slash_CaMKII_sbo_5_sbc__cplx
   with k1 = 2.77776e-19 litre^2 10^-6 mole^-1 second^-1, k2 = 2e-17 litre second^-1
76. CaMKII_slash_actCaMKII_minus_PSD_slash_CaMKII_sbo_5_sbc__2: CaMKII_slash_actCaMKII_minus_PSD_slash_CaMKII_sbo_5_sbc__slash_CaMKII_sbo_5_sbc__cplx [geometry_sbo_1_sbc_] => AMPAR_memb_slash_A_B831_star_845_star_ [geometry_sbo_1_sbc_] + CaMKII_slash_actCaMKII_minus_PSD [geometry_sbo_1_sbc_]
   rate = k3 * CaMKII_slash_actCaMKII_minus_PSD_slash_CaMKII_sbo_5_sbc__slash_CaMKII_sbo_5_sbc__cplx
   with k3 = 5e-18 litre second^-1
77. CaMKII_slash_actCaMKII_minus_PSD_slash_CaMKII_sbo_6_sbc__1: AMPAR_memb_slash_A845_star__B [geometry_sbo_1_sbc_] + CaMKII_slash_actCaMKII_minus_PSD [geometry_sbo_1_sbc_] <=> CaMKII_slash_actCaMKII_minus_PSD_slash_CaMKII_sbo_6_sbc__slash_CaMKII_sbo_6_sbc__cplx [geometry_sbo_1_sbc_]
   rate = k1 * AMPAR_memb_slash_A845_star__B * CaMKII_slash_actCaMKII_minus_PSD - k2 * CaMKII_slash_actCaMKII_minus_PSD_slash_CaMKII_sbo_6_sbc__slash_CaMKII_sbo_6_sbc__cplx
   with k1 = 2.77776e-19 litre^2 10^-6 mole^-1 second^-1, k2 = 2e-17 litre second^-1
78. CaMKII_slash_actCaMKII_minus_PSD_slash_CaMKII_sbo_6_sbc__2: CaMKII_slash_actCaMKII_minus_PSD_slash_CaMKII_sbo_6_sbc__slash_CaMKII_sbo_6_sbc__cplx [geometry_sbo_1_sbc_] => AMPAR_memb_slash_A845_star__B831_star_ [geometry_sbo_1_sbc_] + CaMKII_slash_actCaMKII_minus_PSD [geometry_sbo_1_sbc_]
   rate = k3 * CaMKII_slash_actCaMKII_minus_PSD_slash_CaMKII_sbo_6_sbc__slash_CaMKII_sbo_6_sbc__cplx
   with k3 = 5e-18 litre second^-1
79. CaMKII_slash_actCaMKII_minus_PSD_slash_CaMKII_sbo_7_sbc__1: AMPAR_memb_slash_A_B [geometry_sbo_1_sbc_] + CaMKII_slash_actCaMKII_minus_PSD [geometry_sbo_1_sbc_] <=> CaMKII_slash_actCaMKII_minus_PSD_slash_CaMKII_sbo_7_sbc__slash_CaMKII_sbo_7_sbc__cplx [geometry_sbo_1_sbc_]
   rate = k1 * AMPAR_memb_slash_A_B * CaMKII_slash_actCaMKII_minus_PSD - k2 * CaMKII_slash_actCaMKII_minus_PSD_slash_CaMKII_sbo_7_sbc__slash_CaMKII_sbo_7_sbc__cplx
   with k1 = 2.77776e-19 litre^2 10^-6 mole^-1 second^-1, k2 = 2e-17 litre second^-1
80. CaMKII_slash_actCaMKII_minus_PSD_slash_CaMKII_sbo_7_sbc__2: CaMKII_slash_actCaMKII_minus_PSD_slash_CaMKII_sbo_7_sbc__slash_CaMKII_sbo_7_sbc__cplx [geometry_sbo_1_sbc_] => AMPAR_memb_slash_A_B831_star_ [geometry_sbo_1_sbc_] + CaMKII_slash_actCaMKII_minus_PSD [geometry_sbo_1_sbc_]
   rate = k3 * CaMKII_slash_actCaMKII_minus_PSD_slash_CaMKII_sbo_7_sbc__slash_CaMKII_sbo_7_sbc__cplx
   with k3 = 5e-18 litre second^-1
81. CaMKII_slash_actCaMKII_minus_PSD_slash_CaMKII_sbo_8_sbc__1: AMPAR_memb_slash_A845_star__B831_star_845_star_ [geometry_sbo_1_sbc_] + CaMKII_slash_actCaMKII_minus_PSD [geometry_sbo_1_sbc_] <=> CaMKII_slash_actCaMKII_minus_PSD_slash_CaMKII_sbo_8_sbc__slash_CaMKII_sbo_8_sbc__cplx [geometry_sbo_1_sbc_]
   rate = k1 * AMPAR_memb_slash_A845_star__B831_star_845_star_ * CaMKII_slash_actCaMKII_minus_PSD - k2 * CaMKII_slash_actCaMKII_minus_PSD_slash_CaMKII_sbo_8_sbc__slash_CaMKII_sbo_8_sbc__cplx
   with k1 = 2.77776e-19 litre^2 10^-6 mole^-1 second^-1, k2 = 2e-17 litre second^-1
82. CaMKII_slash_actCaMKII_minus_PSD_slash_CaMKII_sbo_8_sbc__2: CaMKII_slash_actCaMKII_minus_PSD_slash_CaMKII_sbo_8_sbc__slash_CaMKII_sbo_8_sbc__cplx [geometry_sbo_1_sbc_] => AMPAR_memb_slash_A835_star_845_star__B835_star_845_star_ [geometry_sbo_1_sbc_] + CaMKII_slash_actCaMKII_minus_PSD [geometry_sbo_1_sbc_]
   rate = k3 * CaMKII_slash_actCaMKII_minus_PSD_slash_CaMKII_sbo_8_sbc__slash_CaMKII_sbo_8_sbc__cplx
   with k3 = 5e-18 litre second^-1
83. CaMKII_slash_actCaMKII_minus_PSD_slash_CaMKII_sbo_9_sbc__1: AMPAR_memb_slash_A_B831_star_845_star_ [geometry_sbo_1_sbc_] + CaMKII_slash_actCaMKII_minus_PSD [geometry_sbo_1_sbc_] <=> CaMKII_slash_actCaMKII_minus_PSD_slash_CaMKII_sbo_9_sbc__slash_CaMKII_sbo_9_sbc__cplx [geometry_sbo_1_sbc_]
   rate = k1 * AMPAR_memb_slash_A_B831_star_845_star_ * CaMKII_slash_actCaMKII_minus_PSD - k2 * CaMKII_slash_actCaMKII_minus_PSD_slash_CaMKII_sbo_9_sbc__slash_CaMKII_sbo_9_sbc__cplx
   with k1 = 2.77776e-19 litre^2 10^-6 mole^-1 second^-1, k2 = 2e-17 litre second^-1
84. CaMKII_slash_actCaMKII_minus_PSD_slash_CaMKII_sbo_9_sbc__2: CaMKII_slash_actCaMKII_minus_PSD_slash_CaMKII_sbo_9_sbc__slash_CaMKII_sbo_9_sbc__cplx [geometry_sbo_1_sbc_] => AMPAR_memb_slash_A831_star__B831_star_845_star_ [geometry_sbo_1_sbc_] + CaMKII_slash_actCaMKII_minus_PSD [geometry_sbo_1_sbc_]
   rate = k3 * CaMKII_slash_actCaMKII_minus_PSD_slash_CaMKII_sbo_9_sbc__slash_CaMKII_sbo_9_sbc__cplx
   with k3 = 5e-18 litre second^-1
85. CaMKII_slash_actCaMKII_minus_PSD_slash_CaMKII_sbo_10_sbc__1: AMPAR_memb_slash_A845_star__B831_star_ [geometry_sbo_1_sbc_] + CaMKII_slash_actCaMKII_minus_PSD [geometry_sbo_1_sbc_] <=> CaMKII_slash_actCaMKII_minus_PSD_slash_CaMKII_sbo_10_sbc__slash_CaMKII_sbo_10_sbc__cplx [geometry_sbo_1_sbc_]
   rate = k1 * AMPAR_memb_slash_A845_star__B831_star_ * CaMKII_slash_actCaMKII_minus_PSD - k2 * CaMKII_slash_actCaMKII_minus_PSD_slash_CaMKII_sbo_10_sbc__slash_CaMKII_sbo_10_sbc__cplx
   with k1 = 2.77776e-19 litre^2 10^-6 mole^-1 second^-1, k2 = 2e-17 litre second^-1
86. CaMKII_slash_actCaMKII_minus_PSD_slash_CaMKII_sbo_10_sbc__2: CaMKII_slash_actCaMKII_minus_PSD_slash_CaMKII_sbo_10_sbc__slash_CaMKII_sbo_10_sbc__cplx [geometry_sbo_1_sbc_] => AMPAR_memb_slash_A831_star_845_star__B831_star_ [geometry_sbo_1_sbc_] + CaMKII_slash_actCaMKII_minus_PSD [geometry_sbo_1_sbc_]
   rate = k3 * CaMKII_slash_actCaMKII_minus_PSD_slash_CaMKII_sbo_10_sbc__slash_CaMKII_sbo_10_sbc__cplx
   with k3 = 5e-18 litre second^-1
87. CaMKII_slash_actCaMKII_minus_PSD_slash_CaMKII_sbo_11_sbc__1: AMPAR_memb_slash_A_B831_star_ [geometry_sbo_1_sbc_] + CaMKII_slash_actCaMKII_minus_PSD [geometry_sbo_1_sbc_] <=> CaMKII_slash_actCaMKII_minus_PSD_slash_CaMKII_sbo_11_sbc__slash_CaMKII_sbo_11_sbc__cplx [geometry_sbo_1_sbc_]
   rate = k1 * AMPAR_memb_slash_A_B831_star_ * CaMKII_slash_actCaMKII_minus_PSD - k2 * CaMKII_slash_actCaMKII_minus_PSD_slash_CaMKII_sbo_11_sbc__slash_CaMKII_sbo_11_sbc__cplx
   with k1 = 2.77776e-19 litre^2 10^-6 mole^-1 second^-1, k2 = 2e-17 litre second^-1
88. CaMKII_slash_actCaMKII_minus_PSD_slash_CaMKII_sbo_11_sbc__2: CaMKII_slash_actCaMKII_minus_PSD_slash_CaMKII_sbo_11_sbc__slash_CaMKII_sbo_11_sbc__cplx [geometry_sbo_1_sbc_] => AMPAR_memb_slash_A831_star__B831_star_ [geometry_sbo_1_sbc_] + CaMKII_slash_actCaMKII_minus_PSD [geometry_sbo_1_sbc_]
   rate = k3 * CaMKII_slash_actCaMKII_minus_PSD_slash_CaMKII_sbo_11_sbc__slash_CaMKII_sbo_11_sbc__cplx
   with k3 = 5e-18 litre second^-1
89. CaMKII_slash_actCaMKII_minus_PSD_slash_CaMKII_sbo_12_sbc__1: AMPAR_memb_slash_A831_star_845_star__B845_star_ [geometry_sbo_1_sbc_] + CaMKII_slash_actCaMKII_minus_PSD [geometry_sbo_1_sbc_] <=> CaMKII_slash_actCaMKII_minus_PSD_slash_CaMKII_sbo_12_sbc__slash_CaMKII_sbo_12_sbc__cplx [geometry_sbo_1_sbc_]
   rate = k1 * AMPAR_memb_slash_A831_star_845_star__B845_star_ * CaMKII_slash_actCaMKII_minus_PSD - k2 * CaMKII_slash_actCaMKII_minus_PSD_slash_CaMKII_sbo_12_sbc__slash_CaMKII_sbo_12_sbc__cplx
   with k1 = 2.77776e-19 litre^2 10^-6 mole^-1 second^-1, k2 = 2e-17 litre second^-1
90. CaMKII_slash_actCaMKII_minus_PSD_slash_CaMKII_sbo_12_sbc__2: CaMKII_slash_actCaMKII_minus_PSD_slash_CaMKII_sbo_12_sbc__slash_CaMKII_sbo_12_sbc__cplx [geometry_sbo_1_sbc_] => AMPAR_memb_slash_A835_star_845_star__B835_star_845_star_ [geometry_sbo_1_sbc_] + CaMKII_slash_actCaMKII_minus_PSD [geometry_sbo_1_sbc_]
   rate = k3 * CaMKII_slash_actCaMKII_minus_PSD_slash_CaMKII_sbo_12_sbc__slash_CaMKII_sbo_12_sbc__cplx
   with k3 = 5e-18 litre second^-1
91. CaMKII_slash_actCaMKII_minus_PSD_slash_CaMKII_sbo_13_sbc__1: AMPAR_memb_slash_A831_star__B845_star_ [geometry_sbo_1_sbc_] + CaMKII_slash_actCaMKII_minus_PSD [geometry_sbo_1_sbc_] <=> CaMKII_slash_actCaMKII_minus_PSD_slash_CaMKII_sbo_13_sbc__slash_CaMKII_sbo_13_sbc__cplx [geometry_sbo_1_sbc_]
   rate = k1 * AMPAR_memb_slash_A831_star__B845_star_ * CaMKII_slash_actCaMKII_minus_PSD - k2 * CaMKII_slash_actCaMKII_minus_PSD_slash_CaMKII_sbo_13_sbc__slash_CaMKII_sbo_13_sbc__cplx
   with k1 = 2.77776e-19 litre^2 10^-6 mole^-1 second^-1, k2 = 2e-17 litre second^-1
92. CaMKII_slash_actCaMKII_minus_PSD_slash_CaMKII_sbo_13_sbc__2: CaMKII_slash_actCaMKII_minus_PSD_slash_CaMKII_sbo_13_sbc__slash_CaMKII_sbo_13_sbc__cplx [geometry_sbo_1_sbc_] => AMPAR_memb_slash_A831_star__B831_star_845_star_ [geometry_sbo_1_sbc_] + CaMKII_slash_actCaMKII_minus_PSD [geometry_sbo_1_sbc_]
   rate = k3 * CaMKII_slash_actCaMKII_minus_PSD_slash_CaMKII_sbo_13_sbc__slash_CaMKII_sbo_13_sbc__cplx
   with k3 = 5e-18 litre second^-1
93. CaMKII_slash_actCaMKII_minus_PSD_slash_CaMKII_sbo_14_sbc__1: AMPAR_memb_slash_A831_star_845_star__B [geometry_sbo_1_sbc_] + CaMKII_slash_actCaMKII_minus_PSD [geometry_sbo_1_sbc_] <=> CaMKII_slash_actCaMKII_minus_PSD_slash_CaMKII_sbo_14_sbc__slash_CaMKII_sbo_14_sbc__cplx [geometry_sbo_1_sbc_]
   rate = k1 * AMPAR_memb_slash_A831_star_845_star__B * CaMKII_slash_actCaMKII_minus_PSD - k2 * CaMKII_slash_actCaMKII_minus_PSD_slash_CaMKII_sbo_14_sbc__slash_CaMKII_sbo_14_sbc__cplx
   with k1 = 2.77776e-19 litre^2 10^-6 mole^-1 second^-1, k2 = 2e-17 litre second^-1
94. CaMKII_slash_actCaMKII_minus_PSD_slash_CaMKII_sbo_14_sbc__2: CaMKII_slash_actCaMKII_minus_PSD_slash_CaMKII_sbo_14_sbc__slash_CaMKII_sbo_14_sbc__cplx [geometry_sbo_1_sbc_] => AMPAR_memb_slash_A831_star_845_star__B831_star_ [geometry_sbo_1_sbc_] + CaMKII_slash_actCaMKII_minus_PSD [geometry_sbo_1_sbc_]
   rate = k3 * CaMKII_slash_actCaMKII_minus_PSD_slash_CaMKII_sbo_14_sbc__slash_CaMKII_sbo_14_sbc__cplx
   with k3 = 5e-18 litre second^-1
95. CaMKII_slash_actCaMKII_minus_PSD_slash_CaMKII_sbo_15_sbc__1: AMPAR_memb_slash_A831_star__B [geometry_sbo_1_sbc_] + CaMKII_slash_actCaMKII_minus_PSD [geometry_sbo_1_sbc_] <=> CaMKII_slash_actCaMKII_minus_PSD_slash_CaMKII_sbo_15_sbc__slash_CaMKII_sbo_15_sbc__cplx [geometry_sbo_1_sbc_]
   rate = k1 * AMPAR_memb_slash_A831_star__B * CaMKII_slash_actCaMKII_minus_PSD - k2 * CaMKII_slash_actCaMKII_minus_PSD_slash_CaMKII_sbo_15_sbc__slash_CaMKII_sbo_15_sbc__cplx
   with k1 = 2.77776e-19 litre^2 10^-6 mole^-1 second^-1, k2 = 2e-17 litre second^-1
96. CaMKII_slash_actCaMKII_minus_PSD_slash_CaMKII_sbo_15_sbc__2: CaMKII_slash_actCaMKII_minus_PSD_slash_CaMKII_sbo_15_sbc__slash_CaMKII_sbo_15_sbc__cplx [geometry_sbo_1_sbc_] => AMPAR_memb_slash_A831_star__B831_star_ [geometry_sbo_1_sbc_] + CaMKII_slash_actCaMKII_minus_PSD [geometry_sbo_1_sbc_]
   rate = k3 * CaMKII_slash_actCaMKII_minus_PSD_slash_CaMKII_sbo_15_sbc__slash_CaMKII_sbo_15_sbc__cplx
   with k3 = 5e-18 litre second^-1
97. CaMKII_slash_tot_minus_CaM_minus_CaMKII_minus_PSD_slash_CaM_minus_act_minus_305_minus_PSD_1: CaMKII_slash_CaMKII_minus_thr286_minus_PSD [geometry_sbo_1_sbc_] + CaMKII_slash_tot_minus_CaM_minus_CaMKII_minus_PSD [geometry_sbo_1_sbc_] <=> CaMKII_slash_tot_minus_CaM_minus_CaMKII_minus_PSD_slash_CaM_minus_act_minus_305_minus_PSD_slash_CaM_minus_act_minus_305_minus_PSD_cplx [geometry_sbo_1_sbc_]
   rate = k1 * CaMKII_slash_CaMKII_minus_thr286_minus_PSD * CaMKII_slash_tot_minus_CaM_minus_CaMKII_minus_PSD - k2 * CaMKII_slash_tot_minus_CaM_minus_CaMKII_minus_PSD_slash_CaM_minus_act_minus_305_minus_PSD_slash_CaM_minus_act_minus_305_minus_PSD_cplx
   with k1 = 3.69594e-18 litre^2 10^-6 mole^-1 second^-1, k2 = 2.4e-16 litre second^-1
98. CaMKII_slash_tot_minus_CaM_minus_CaMKII_minus_PSD_slash_CaM_minus_act_minus_305_minus_PSD_2: CaMKII_slash_tot_minus_CaM_minus_CaMKII_minus_PSD_slash_CaM_minus_act_minus_305_minus_PSD_slash_CaM_minus_act_minus_305_minus_PSD_cplx [geometry_sbo_1_sbc_] => CaMKII_slash_CaMKII_star__star__star__minus_PSD [geometry_sbo_1_sbc_] + CaMKII_slash_tot_minus_CaM_minus_CaMKII_minus_PSD [geometry_sbo_1_sbc_]
   rate = k3 * CaMKII_slash_tot_minus_CaM_minus_CaMKII_minus_PSD_slash_CaM_minus_act_minus_305_minus_PSD_slash_CaM_minus_act_minus_305_minus_PSD_cplx
   with k3 = 6e-17 litre second^-1
99. CaMKII_slash_tot_minus_CaM_minus_CaMKII_minus_PSD_slash_CaM_minus_act_minus_286_minus_PSD_1: CaMKII_slash_CaMKII_minus_CaM_minus_PSD [geometry_sbo_1_sbc_] + CaMKII_slash_tot_minus_CaM_minus_CaMKII_minus_PSD [geometry_sbo_1_sbc_] <=> CaMKII_slash_tot_minus_CaM_minus_CaMKII_minus_PSD_slash_CaM_minus_act_minus_286_minus_PSD_slash_CaM_minus_act_minus_286_minus_PSD_cplx [geometry_sbo_1_sbc_]
   rate = k1 * CaMKII_slash_CaMKII_minus_CaM_minus_PSD * CaMKII_slash_tot_minus_CaM_minus_CaMKII_minus_PSD - k2 * CaMKII_slash_tot_minus_CaM_minus_CaMKII_minus_PSD_slash_CaM_minus_act_minus_286_minus_PSD_slash_CaM_minus_act_minus_286_minus_PSD_cplx
   with k1 = 3.07998e-19 litre^2 10^-6 mole^-1 second^-1, k2 = 2e-17 litre second^-1
100. CaMKII_slash_tot_minus_CaM_minus_CaMKII_minus_PSD_slash_CaM_minus_act_minus_286_minus_PSD_2: CaMKII_slash_tot_minus_CaM_minus_CaMKII_minus_PSD_slash_CaM_minus_act_minus_286_minus_PSD_slash_CaM_minus_act_minus_286_minus_PSD_cplx [geometry_sbo_1_sbc_] => CaMKII_slash_CaMKII_minus_thr286_minus_CaM_minus_PSD [geometry_sbo_1_sbc_] + CaMKII_slash_tot_minus_CaM_minus_CaMKII_minus_PSD [geometry_sbo_1_sbc_]
   rate = k3 * CaMKII_slash_tot_minus_CaM_minus_CaMKII_minus_PSD_slash_CaM_minus_act_minus_286_minus_PSD_slash_CaM_minus_act_minus_286_minus_PSD_cplx
   with k3 = 5e-18 litre second^-1
101. PP1_slash_PP2A_slash_PP2A_minus_dephosph_minus_I1_1: PP1_slash_I1_star_ [geometry] + PP1_slash_PP2A [geometry] <=> PP1_slash_PP2A_slash_PP2A_minus_dephosph_minus_I1_slash_PP2A_minus_dephosph_minus_I1_cplx [geometry]
   rate = k1 * PP1_slash_I1_star_ * PP1_slash_PP2A - k2 * PP1_slash_PP2A_slash_PP2A_minus_dephosph_minus_I1_slash_PP2A_minus_dephosph_minus_I1_cplx
   with k1 = 5.81256e-17 litre^2 10^-6 mole^-1 second^-1, k2 = 7.50006e-16 litre second^-1
   PP2A does most of the dephosph of I1 at basal Ca levels. See the review by Cohen in Ann Rev Biochem 1989. For now, lets halve Km. k1 was 3.3e-6, now 6.6e-6
102. PP1_slash_PP2A_slash_PP2A_minus_dephosph_minus_I1_2: PP1_slash_PP2A_slash_PP2A_minus_dephosph_minus_I1_slash_PP2A_minus_dephosph_minus_I1_cplx [geometry] => PP1_slash_I1 [geometry] + PP1_slash_PP2A [geometry]
   rate = k3 * PP1_slash_PP2A_slash_PP2A_minus_dephosph_minus_I1_slash_PP2A_minus_dephosph_minus_I1_cplx
   with k3 = 1.8e-16 litre second^-1
103. PP1_slash_PP2A_slash_PP2A_minus_dephosph_minus_PP1_minus_I_star__1: PP1_slash_PP1_minus_I1_star_ [geometry] + PP1_slash_PP2A [geometry] <=> PP1_slash_PP2A_slash_PP2A_minus_dephosph_minus_PP1_minus_I_star__slash_PP2A_minus_dephosph_minus_PP1_minus_I_star__cplx [geometry]
   rate = k1 * PP1_slash_PP1_minus_I1_star_ * PP1_slash_PP2A - k2 * PP1_slash_PP2A_slash_PP2A_minus_dephosph_minus_PP1_minus_I_star__slash_PP2A_minus_dephosph_minus_PP1_minus_I_star__cplx
   with k1 = 5.81256e-17 litre^2 10^-6 mole^-1 second^-1, k2 = 7.50006e-16 litre second^-1
   k1 changed from 3.3e-6 to 6.6e-6
104. PP1_slash_PP2A_slash_PP2A_minus_dephosph_minus_PP1_minus_I_star__2: PP1_slash_PP2A_slash_PP2A_minus_dephosph_minus_PP1_minus_I_star__slash_PP2A_minus_dephosph_minus_PP1_minus_I_star__cplx [geometry] => PP1_slash_PP1_minus_I1 [geometry] + PP1_slash_PP2A [geometry]
   rate = k3 * PP1_slash_PP2A_slash_PP2A_minus_dephosph_minus_PP1_minus_I_star__slash_PP2A_minus_dephosph_minus_PP1_minus_I_star__cplx
   with k3 = 1.8e-16 litre second^-1
105. PP1_slash_PP2A_slash_PP2A_minus_dephosph_minus_I1_PSD_1: PP1_PSD_slash_I1_star_ [geometry_sbo_1_sbc_] + PP1_slash_PP2A [geometry] <=> PP1_slash_PP2A_slash_PP2A_minus_dephosph_minus_I1_PSD_slash_PP2A_minus_dephosph_minus_I1_PSD_cplx [geometry]
   rate = k1 * PP1_PSD_slash_I1_star_ * PP1_slash_PP2A - k2 * PP1_slash_PP2A_slash_PP2A_minus_dephosph_minus_I1_PSD_slash_PP2A_minus_dephosph_minus_I1_PSD_cplx
   with k1 = 6.4584e-18 litre^2 10^-6 mole^-1 second^-1, k2 = 7.50006e-16 litre second^-1
   PP2A does most of the dephosph of I1 at basal Ca levels. See the review by Cohen in Ann Rev Biochem 1989. For now, lets halve Km. k1 was 3.3e-6, now 6.6e-6
106. PP1_slash_PP2A_slash_PP2A_minus_dephosph_minus_I1_PSD_2: PP1_slash_PP2A_slash_PP2A_minus_dephosph_minus_I1_PSD_slash_PP2A_minus_dephosph_minus_I1_PSD_cplx [geometry] => PP1_PSD_slash_I1 [geometry_sbo_1_sbc_] + PP1_slash_PP2A [geometry]
   rate = k3 * PP1_slash_PP2A_slash_PP2A_minus_dephosph_minus_I1_PSD_slash_PP2A_minus_dephosph_minus_I1_PSD_cplx
   with k3 = 1.8e-16 litre second^-1
107. PP1_slash_PP2A_slash_PP2A_minus_dephosph_minus_PP1_minus_I_star__PSD_1: PP1_PSD_slash_PP1_minus_I1_star_ [geometry_sbo_1_sbc_] + PP1_slash_PP2A [geometry] <=> PP1_slash_PP2A_slash_PP2A_minus_dephosph_minus_PP1_minus_I_star__PSD_slash_PP2A_minus_dephosph_minus_PP1_minus_I_star__PSD_cplx [geometry]
   rate = k1 * PP1_PSD_slash_PP1_minus_I1_star_ * PP1_slash_PP2A - k2 * PP1_slash_PP2A_slash_PP2A_minus_dephosph_minus_PP1_minus_I_star__PSD_slash_PP2A_minus_dephosph_minus_PP1_minus_I_star__PSD_cplx
   with k1 = 6.4584e-18 litre^2 10^-6 mole^-1 second^-1, k2 = 7.50006e-16 litre second^-1
   k1 changed from 3.3e-6 to 6.6e-6
108. PP1_slash_PP2A_slash_PP2A_minus_dephosph_minus_PP1_minus_I_star__PSD_2: PP1_slash_PP2A_slash_PP2A_minus_dephosph_minus_PP1_minus_I_star__PSD_slash_PP2A_minus_dephosph_minus_PP1_minus_I_star__PSD_cplx [geometry] => PP1_PSD_slash_PP1_minus_I1 [geometry_sbo_1_sbc_] + PP1_slash_PP2A [geometry]
   rate = k3 * PP1_slash_PP2A_slash_PP2A_minus_dephosph_minus_PP1_minus_I_star__PSD_slash_PP2A_minus_dephosph_minus_PP1_minus_I_star__PSD_cplx
   with k3 = 1.8e-16 litre second^-1
109. PP1_slash_PP1_minus_active_slash_Deph_minus_thr286_1: CaMKII_slash_CaMKII_minus_thr286_star__minus_CaM [geometry] + PP1_slash_PP1_minus_active [geometry] <=> PP1_slash_PP1_minus_active_slash_Deph_minus_thr286_slash_Deph_minus_thr286_cplx [geometry]
   rate = k1 * CaMKII_slash_CaMKII_minus_thr286_star__minus_CaM * PP1_slash_PP1_minus_active - k2 * PP1_slash_PP1_minus_active_slash_Deph_minus_thr286_slash_Deph_minus_thr286_cplx
   with k1 = 2.20629e-16 litre^2 10^-6 mole^-1 second^-1, k2 = 9e-16 litre second^-1
110. PP1_slash_PP1_minus_active_slash_Deph_minus_thr286_2: PP1_slash_PP1_minus_active_slash_Deph_minus_thr286_slash_Deph_minus_thr286_cplx [geometry] => CaMKII_slash_CaMKII_minus_CaM [geometry] + PP1_slash_PP1_minus_active [geometry]
   rate = k3 * PP1_slash_PP1_minus_active_slash_Deph_minus_thr286_slash_Deph_minus_thr286_cplx
   with k3 = 2.25e-16 litre second^-1
111. PP1_slash_PP1_minus_active_slash_Deph_minus_thr286b_1: CaMKII_slash_CaMKII_minus_thr286 [geometry] + PP1_slash_PP1_minus_active [geometry] <=> PP1_slash_PP1_minus_active_slash_Deph_minus_thr286b_slash_Deph_minus_thr286b_cplx [geometry]
   rate = k1 * CaMKII_slash_CaMKII_minus_thr286 * PP1_slash_PP1_minus_active - k2 * PP1_slash_PP1_minus_active_slash_Deph_minus_thr286b_slash_Deph_minus_thr286b_cplx
   with k1 = 2.20629e-16 litre^2 10^-6 mole^-1 second^-1, k2 = 9e-16 litre second^-1
112. PP1_slash_PP1_minus_active_slash_Deph_minus_thr286b_2: PP1_slash_PP1_minus_active_slash_Deph_minus_thr286b_slash_Deph_minus_thr286b_cplx [geometry] => CaMKII_slash_CaMKII [geometry] + PP1_slash_PP1_minus_active [geometry]
   rate = k3 * PP1_slash_PP1_minus_active_slash_Deph_minus_thr286b_slash_Deph_minus_thr286b_cplx
   with k3 = 2.25e-16 litre second^-1
113. PP1_slash_PP1_minus_active_slash_Deph_minus_thr305_1: CaMKII_slash_CaMKII_star__star__star_ [geometry] + PP1_slash_PP1_minus_active [geometry] <=> PP1_slash_PP1_minus_active_slash_Deph_minus_thr305_slash_Deph_minus_thr305_cplx [geometry]
   rate = k1 * CaMKII_slash_CaMKII_star__star__star_ * PP1_slash_PP1_minus_active - k2 * PP1_slash_PP1_minus_active_slash_Deph_minus_thr305_slash_Deph_minus_thr305_cplx
   with k1 = 2.20629e-16 litre^2 10^-6 mole^-1 second^-1, k2 = 9e-16 litre second^-1
114. PP1_slash_PP1_minus_active_slash_Deph_minus_thr305_2: PP1_slash_PP1_minus_active_slash_Deph_minus_thr305_slash_Deph_minus_thr305_cplx [geometry] => CaMKII_slash_CaMKII_minus_thr286 [geometry] + PP1_slash_PP1_minus_active [geometry]
   rate = k3 * PP1_slash_PP1_minus_active_slash_Deph_minus_thr305_slash_Deph_minus_thr305_cplx
   with k3 = 2.25e-16 litre second^-1
115. PP1_slash_PP1_minus_active_slash_Deph_minus_thr286c_1: CaMKII_slash_CaMKII_star__star__star_ [geometry] + PP1_slash_PP1_minus_active [geometry] <=> PP1_slash_PP1_minus_active_slash_Deph_minus_thr286c_slash_Deph_minus_thr286c_cplx [geometry]
   rate = k1 * CaMKII_slash_CaMKII_star__star__star_ * PP1_slash_PP1_minus_active - k2 * PP1_slash_PP1_minus_active_slash_Deph_minus_thr286c_slash_Deph_minus_thr286c_cplx
   with k1 = 2.20629e-16 litre^2 10^-6 mole^-1 second^-1, k2 = 9e-16 litre second^-1
116. PP1_slash_PP1_minus_active_slash_Deph_minus_thr286c_2: PP1_slash_PP1_minus_active_slash_Deph_minus_thr286c_slash_Deph_minus_thr286c_cplx [geometry] => CaMKII_slash_CaMK_minus_thr305 [geometry] + PP1_slash_PP1_minus_active [geometry]
   rate = k3 * PP1_slash_PP1_minus_active_slash_Deph_minus_thr286c_slash_Deph_minus_thr286c_cplx
   with k3 = 2.25e-16 litre second^-1
117. PP1_slash_PP1_minus_active_slash_Deph_minus_thr305a_1: CaMKII_slash_CaMK_minus_thr305 [geometry] + PP1_slash_PP1_minus_active [geometry] <=> PP1_slash_PP1_minus_active_slash_Deph_minus_thr305a_slash_Deph_minus_thr305a_cplx [geometry]
   rate = k1 * CaMKII_slash_CaMK_minus_thr305 * PP1_slash_PP1_minus_active - k2 * PP1_slash_PP1_minus_active_slash_Deph_minus_thr305a_slash_Deph_minus_thr305a_cplx
   with k1 = 2.20629e-16 litre^2 10^-6 mole^-1 second^-1, k2 = 9e-16 litre second^-1
118. PP1_slash_PP1_minus_active_slash_Deph_minus_thr305a_2: PP1_slash_PP1_minus_active_slash_Deph_minus_thr305a_slash_Deph_minus_thr305a_cplx [geometry] => CaMKII_slash_CaMKII [geometry] + PP1_slash_PP1_minus_active [geometry]
   rate = k3 * PP1_slash_PP1_minus_active_slash_Deph_minus_thr305a_slash_Deph_minus_thr305a_cplx
   with k3 = 2.25e-16 litre second^-1
119. PP2B_slash_CaNAB_minus_Ca4_slash_dephosph_inhib1_noCaM_1: PP1_slash_I1_star_ [geometry] + PP2B_slash_CaNAB_minus_Ca4 [geometry] <=> PP2B_slash_CaNAB_minus_Ca4_slash_dephosph_inhib1_noCaM_slash_dephosph_inhib1_noCaM_cplx [geometry]
   rate = k1 * PP1_slash_I1_star_ * PP2B_slash_CaNAB_minus_Ca4 - k2 * PP2B_slash_CaNAB_minus_Ca4_slash_dephosph_inhib1_noCaM_slash_dephosph_inhib1_noCaM_cplx
   with k1 = 3.07798e-18 litre^2 10^-6 mole^-1 second^-1, k2 = 1.224e-17 litre second^-1
   The rates here are so slow I do not know if we should even bother with this enz reacn. These numbers are from Liu and Storm. Other refs suggest that the Km stays the same but the Vmax goes to 10% of the CaM stim levels. Prev: k1=2.2e-9, k2 = 0.0052, k3 = 0.0013 New : k1=5.7e-8, k2=.136, k3=.034
120. PP2B_slash_CaNAB_minus_Ca4_slash_dephosph_inhib1_noCaM_2: PP2B_slash_CaNAB_minus_Ca4_slash_dephosph_inhib1_noCaM_slash_dephosph_inhib1_noCaM_cplx [geometry] => PP1_slash_I1 [geometry] + PP2B_slash_CaNAB_minus_Ca4 [geometry]
   rate = k3 * PP2B_slash_CaNAB_minus_Ca4_slash_dephosph_inhib1_noCaM_slash_dephosph_inhib1_noCaM_cplx
   with k3 = 3.06e-18 litre second^-1
121. PP2B_slash_CaNAB_minus_Ca4_slash_dephosph_inhib1_noCaM_PSD_1: PP1_PSD_slash_I1_star_ [geometry_sbo_1_sbc_] + PP2B_slash_CaNAB_minus_Ca4 [geometry] <=> PP2B_slash_CaNAB_minus_Ca4_slash_dephosph_inhib1_noCaM_PSD_slash_dephosph_inhib1_noCaM_PSD_cplx [geometry]
   rate = k1 * PP1_PSD_slash_I1_star_ * PP2B_slash_CaNAB_minus_Ca4 - k2 * PP2B_slash_CaNAB_minus_Ca4_slash_dephosph_inhib1_noCaM_PSD_slash_dephosph_inhib1_noCaM_PSD_cplx
   with k1 = 3.42004e-19 litre^2 10^-6 mole^-1 second^-1, k2 = 1.224e-17 litre second^-1
   The rates here are so slow I do not know if we should even bother with this enz reacn. These numbers are from Liu and Storm. Other refs suggest that the Km stays the same but the Vmax goes to 10% of the CaM stim levels. Prev: k1=2.2e-9, k2 = 0.0052, k3 = 0.0013 New : k1=5.7e-8, k2=.136, k3=.034
122. PP2B_slash_CaNAB_minus_Ca4_slash_dephosph_inhib1_noCaM_PSD_2: PP2B_slash_CaNAB_minus_Ca4_slash_dephosph_inhib1_noCaM_PSD_slash_dephosph_inhib1_noCaM_PSD_cplx [geometry] => PP1_PSD_slash_I1 [geometry_sbo_1_sbc_] + PP2B_slash_CaNAB_minus_Ca4 [geometry]
   rate = k3 * PP2B_slash_CaNAB_minus_Ca4_slash_dephosph_inhib1_noCaM_PSD_slash_dephosph_inhib1_noCaM_PSD_cplx
   with k3 = 3.06e-18 litre second^-1
123. PP2B_slash_CaM_Ca_n_minus_CaNAB_slash_dephosph_neurogranin_1: CaM_slash_neurogranin_star_ [geometry] + PP2B_slash_CaM_Ca_n_minus_CaNAB [geometry] <=> PP2B_slash_CaM_Ca_n_minus_CaNAB_slash_dephosph_neurogranin_slash_dephosph_neurogranin_cplx [geometry]
   rate = k1 * CaM_slash_neurogranin_star_ * PP2B_slash_CaM_Ca_n_minus_CaNAB - k2 * PP2B_slash_CaM_Ca_n_minus_CaNAB_slash_dephosph_neurogranin_slash_dephosph_neurogranin_cplx
   with k1 = 3.00241e-17 litre^2 10^-6 mole^-1 second^-1, k2 = 2.403e-16 litre second^-1
   From Seki et al ABB 316(2):673-679
124. PP2B_slash_CaM_Ca_n_minus_CaNAB_slash_dephosph_neurogranin_2: PP2B_slash_CaM_Ca_n_minus_CaNAB_slash_dephosph_neurogranin_slash_dephosph_neurogranin_cplx [geometry] => CaM_slash_neurogranin [geometry] + PP2B_slash_CaM_Ca_n_minus_CaNAB [geometry]
   rate = k3 * PP2B_slash_CaM_Ca_n_minus_CaNAB_slash_dephosph_neurogranin_slash_dephosph_neurogranin_cplx
   with k3 = 6.03e-17 litre second^-1
125. PP2B_slash_CaM_Ca_n_minus_CaNAB_slash_dephosph_inhib1_1: PP1_slash_I1_star_ [geometry] + PP2B_slash_CaM_Ca_n_minus_CaNAB [geometry] <=> PP2B_slash_CaM_Ca_n_minus_CaNAB_slash_dephosph_inhib1_slash_dephosph_inhib1_cplx [geometry]
   rate = k1 * PP1_slash_I1_star_ * PP2B_slash_CaM_Ca_n_minus_CaNAB - k2 * PP2B_slash_CaM_Ca_n_minus_CaNAB_slash_dephosph_inhib1_slash_dephosph_inhib1_cplx
   with k1 = 3.07798e-17 litre^2 10^-6 mole^-1 second^-1, k2 = 1.224e-16 litre second^-1
126. PP2B_slash_CaM_Ca_n_minus_CaNAB_slash_dephosph_inhib1_2: PP2B_slash_CaM_Ca_n_minus_CaNAB_slash_dephosph_inhib1_slash_dephosph_inhib1_cplx [geometry] => PP1_slash_I1 [geometry] + PP2B_slash_CaM_Ca_n_minus_CaNAB [geometry]
   rate = k3 * PP2B_slash_CaM_Ca_n_minus_CaNAB_slash_dephosph_inhib1_slash_dephosph_inhib1_cplx
   with k3 = 3.06e-17 litre second^-1